Curated chemical-gene interactions, Comparative Toxicogenomics Database
Organism: Rattus norvegicus

Effects on cell and tissue processes:
- the compound results in increased negative regulation of sprouting angiogenesis, in Aorta, Cells, Cultured (PMID 14563161)

Compound: borrelidin (MeSH C005066)
